PTCH1+SHH
Organism: Homo sapiens
Identifier: complex of Q13635_Q15465

Regulation collected from pathway and interaction resources:
1. Signalling regulators without a cited paper, each activates PTCH1+SHH: BOC, CDON, GAS1, LRP2 [KEGG-MEDICUS]

Intercellular roles and location: adhesion, cell adhesion, plasma membrane